Interaction role between TRIM family and STAT3 signaling pathway in GI cancer
Exploring the Mechanisms, Biomarkers, and Therapeutic Targets of TRIM Family in Gastrointestinal Cancer. Chunyan Weng, et al. Drug Des Devel Ther. 2024;18(NA). PMC11626976, F4

The interaction role between TRIM family and STAT3 signaling pathway in GI cancer. Growth factors and cytokines engage transmembrane receptors, initiating receptor-associated JAK activation. This prompts phosphorylation of receptor cytoplasmic tails, recruiting and phosphorylating cytoplasmic STAT3. Activated STAT3 forms dimers, transfers to nucleus, and induce target gene expression. TRIMs (eg, TRIM14, TRIM27, TRIM29, TRIM52, TRIM66) modulate JAK/STAT signaling. TRIM29 and TRIM66 activate JAK2/STAT3, while TRIM27 activates JAK1/STAT3. TRIM52 promotes SHP2 polyubiquitination and degradation, thereby enhancing STAT3 phosphorylation

Text mining of the figure suggests these Homo sapiens genes: TRIM29, TRIM27, TRIM66, TRIM14, STAT3, TRIM52, SPHK1, MMP2, MMP9
